Source: MetaCyc pathway diagram

Processes:
1. a long-chain fatty acid + ATP + coenzyme A => diphosphate + AMP + a long-chain acyl-CoA
   catalysed by: medium-chain acyl-CoA synthetase [peroxisomal membrane]; AT2G04350; long-chain-fatty-acid—CoA ligase; FATP-2 [peroxisomal membrane]; AT1G64400; long-chain acyl-CoA synthetase 7 [peroxisome]; LACS 1 [endoplasmic reticulum membrane] (needs or is activated by Mg2+ [endoplasmic reticulum membrane]) (inhibited by 5,8,11,14-icosatetraynoate [endoplasmic reticulum membrane], triacsin C [endoplasmic reticulum membrane]); long-chain-fatty-acid--CoA ligase 1; long-chain acyl-CoA synthetase 9 [plastid envelope]; long-chain acyl-CoA synthetase 6 [peroxisome]; AT4G23850; AT4G11030; AT2G47240
2. a long-chain acyl-CoA + NADH + H+ => NAD+ + a long-chain aldehyde + coenzyme A
   catalysed by: acyl-CoA reductase (NADH)
3. H+ + NADH + a long-chain aldehyde => a long-chain alcohol + NAD+
4. a long-chain alcohol + a long-chain acyl-CoA => a long-chain alcohol--long-chain acyl wax ester + coenzyme A
   catalysed by: wax synthase/diacyglycerol acyltransferase [multifunctional]; wax synthase; AtfA

Pathway name: wax esters biosynthesis II

Identifier: PWY-5885
